Curated chemical-gene interactions, Comparative Toxicogenomics Database
Organism: Rattus norvegicus

Effects on cell and tissue processes:
- the compound inhibits the reaction [SCT protein results in increased epithelial fluid transport], in Bile Ducts, Epithelium, Cells, Cultured (PMID 18988797)
- the compound results in decreased high-affinity phosphate transmembrane transporter activity, in Aorta, Muscle, Smooth, Vascular, Cells, Cultured (PMID 31886722)
- [the compound results in decreased high-affinity phosphate transmembrane transporter activity] which results in decreased uptake of Phosphates, in Aorta, Muscle, Smooth, Vascular, Cells, Cultured (PMID 31886722)
- the compound results in decreased sodium:phosphate symporter activity, in Aorta, Muscle, Smooth, Vascular, Cells, Cultured (PMID 31886722)
- [the compound results in decreased sodium:phosphate symporter activity] which results in decreased uptake of Phosphates, in Aorta, Muscle, Smooth, Vascular, Cells, Cultured (PMID 31886722)

Compound: 4-Acetamido-4'-isothiocyanatostilbene-2,2'-disulfonic Acid (MeSH D012856)
